Compound: D-Ribulose 1-phosphate
KEGG compound C22337

Properties
Formula: C5H11O8P
Exact mass: 230.0192
Mol weight: 230.11

Reactions
ATP + D-Ribulose <=> ADP + D-Ribulose 1-phosphate (R12695, EC 2.7.1.51)
D-Ribulose 1-phosphate <=> Glycerone phosphate + Glycolaldehyde (R12696, EC 4.1.2.17, 4.1.2.-)
D-Ribulose 1,5-bisphosphate + H2O <=> D-Ribulose 1-phosphate + Orthophosphate (R13090, EC 3.1.3.109)

Pathways
Pentose and glucuronate interconversions (map00040)
Glyoxylate and dicarboxylate metabolism (map00630)
Metabolic pathways (map01100)

Modules
Pentose bisphosphate pathway (nucleoside degradation), archaea, nucleoside/NMP => 3-PGA/glycerone phosphate (M00968)

Cross-references
PubChem: 497619697
